ANKRD28 (ankyrin repeat domain 28)
Signalling relations curated in SPIKE. Organism: Homo sapiens.

- Interacts with: NFKBIE (Y2H) [PMID 14743216, 17145710]; ZNF512B (Y2H) [PMID 15231748]; PPP6R2 (IP) [PMID 18186651]; PPP6R1 (IP) [PMID 18186651]; PPP6R3 (IP) [PMID 18186651]